CENPF (centromere protein F, 350/400kDa (mitosin))
Signalling relations curated in SPIKE. Organism: Homo sapiens.

Member of: centromere-kinetochore (complex)
Upstream: ATM regulates (effect not stated) CENPF by phosphorylation [Matsuoka 2007, PMID 17525332]
Upstream: ATR regulates (effect not stated) CENPF by phosphorylation. Stokes et al (Comb Lab) [Stokes 2007, PMID 18077418]
Upstream: FOXM1 activates (+) CENPF by transcription regulation [Laoukili 2005, PMID 15654331] [Costa 2005, PMID 15689977]
Interacts with: NDEL1 (Y2H) [PMID 17145710]; NUP133 (Y2H) [PMID 17363900]; ALK (Y2H) [PMID 17145710]; TSC22D1 (Y2H) [PMID 17145710]